Pathway: spermidine biosynthesis
Organism: Pyrobaculum arsenaticum (strain DSM 13514 / JCM 11321 / PZ6)

Class: Amine and polyamine biosynthesis

Sub-pathway: spermidine from putrescine
Step 1 of 1: Polyamine aminopropyltransferase, gene speE (Pars_0284), UniProt A4WHN0, EC 2.5.1.16
  S-adenosyl 3-(methylsulfanyl)propylamine + putrescine = S-methyl-5'-thioadenosine + spermidine + H(+) [RHEA:12721]
  Location: Cytoplasm
  Function: Catalyzes the irreversible transfer of a propylamine group from the amino donor S-adenosylmethioninamine (decarboxy-AdoMet) to putrescine (1,4-diaminobutane) to yield spermidine.
  Evidence for the pathway: by sequence model
